RHEA:42964: uridine(54/55) in tRNA = pseudouridine(54/55) in tRNA

Participants:
- uridine(54/55) in tRNA: GENERIC:10306; reactive part UMP residue (CHEBI:65315, position 54); reactive part UMP residue (CHEBI:65315, position 55)
- pseudouridine(54/55) in tRNA: GENERIC:10307; reactive part psi-uridine residue (CHEBI:65314, position 54); reactive part psi-uridine residue (CHEBI:65314, position 55)
Reaction SMILES (left to right): *O[C@H]1[C@@H](O)[C@H](N2C=CC(=O)NC2=O)O[C@@H]1COP(*)(=O)[O-].*O[C@H]1[C@@H](O)[C@H](N2C=CC(=O)NC2=O)O[C@@H]1COP(*)(=O)[O-]>>*O[C@H]1[C@@H](O)[C@H](C2=CNC(=O)NC2=O)O[C@@H]1COP(*)(=O)[O-].*O[C@H]1[C@@H](O)[C@H](C2=CNC(=O)NC2=O)O[C@@H]1COP(*)(=O)[O-]
Status: approved, chemically balanced.
Gene Ontology function: GO:0106029 tRNA pseudouridine synthase activity
Specific form of: a uridine in tRNA = a pseudouridine in tRNA (RHEA:54572)

Literature: PMID:16920741, PMID:18952823
